Notch receptors (Notch1-4) and ligands (DLL1, 3 and 4, Jagged 1-2) are expressed in tumor, normal, and endothelial cells
Molecular Pathways: Translational and Therapeutic Implications of the Notch Signaling Pathway in Cancer. Rebecca A. Previs, et al. Clin Cancer Res. ;21(5):955-961. PMC4333206, Figure 1

Notch receptors (Notch1-4) and ligands (DLL1, 3 and 4, Jagged 1-2) are expressed in tumor, normal, and endothelial cells. After ligand binding, the ICN is generated after cleavage events by ADAM/TACE proteases and γ-secretase. The ICN travels into the nucleus, interacts with multiple transcriptional regulators including CSL, displaces CoR, and recruits MAML to activate transcription of target genes. Potential cancer therapeutics that target Notch signaling include antibodies, peptides, miRNAs, TACE inhibitors, and GSIs. Notch can function as a tumor suppressor or is oncogenic and activate/inhibit different downstream targets depending on the malignancy and microenvironment.

Automatic matches of the figure's words to Homo sapiens gene names (unchecked): AN, CDK2, CTNNB1, DLL4
